Marchf8 (MGI:MGI:1919029)
GO-CAM causal activity model. Organism: Mus musculus.

Annotated activities:
- Marchf8 has ubiquitin protein ligase activity; input Cd86 [PMID 16785530]
- Marchf8 has ubiquitin protein ligase activity; input H2-Eb1 [PMID 16785530]